Wheat–Fusarium graminearum Interactions Under Sitobion avenae Influence: From Nutrients and Hormone Signals
Wheat–Fusarium graminearum Interactions Under Sitobion avenae Influence: From Nutrients and Hormone Signals. Kun Luo, et al. Front Nutr. 2021;8:703293. PMC8455932, F3

Potential strategies during the first few days of F. graminearum infection (biotrophic phase) in wheat continuously infested by S. avenae. S. avenae and their endosymbionts excrete a large amount of honeydew, which may provide ready-to-use carbon and nitrogen nutrients to accelerate the colonization of F. graminearum. To diminish the SA-dependent responses induced by aphid preinfestation, F. graminearum could metabolize exogenous SA as a source of carbon or manipulate host physiology to produce auxins that would fine-tune the host immune response. Auxins may attenuate the SA-dependent responses, possibly by activating the expression of JA biosynthesis-related genes and JA-regulated defense genes. Red solid lines represent the hormone-mediated upregulation (arrow) or inhibition (blunt-end line). Black blunt-end lines represent the inhibitory effects between the transcription factors. Moreover, F. graminearum significantly upregulates the expression of genes associated with the plant cell wall-degrading enzymes. Steel blue triangles depict the plant cell wall-degrading enzymes secreted by F. graminearum. Green lines and arrows indicate the pathways for IAA, JA, and SA signaling. Pink arrows indicate the pathway by which IAA weakens the plant cell wall. Blue lines and arrows indicate the pathways of SA degradation.
